Organism: Aromatoleum aromaticum (strain DSM 19018 / LMG 30748 / EbN1) (Azoarcus sp. (strain EbN1))

Sub-pathway: S-adenosyl-L-methionine from L-methionine
Step 1 of 1: S-adenosylmethionine synthase, gene metK (AZOSEA22340), UniProt Q5P2V5, EC 2.5.1.6
  L-methionine + ATP + H2O = S-adenosyl-L-methionine + phosphate + diphosphate [RHEA:21080]
  Cofactors: Mg(2+), K(+)
  Location: Cytoplasm
  Evidence for the pathway: by sequence model

Pathway: S-adenosyl-L-methionine biosynthesis (amino-acid biosynthesis) in Aromatoleum aromaticum (strain DSM 19018 / LMG 30748 / EbN1) (Azoarcus sp. (strain EbN1)).
